Organism: Kosmotoga olearia (strain ATCC BAA-1733 / DSM 21960 / TBF 19.5.1)

Sub-pathway: isopentenyl diphosphate from 1-deoxy-D-xylulose 5-phosphate
Step 4 of 6: 2-C-methyl-D-erythritol 2,4-cyclodiphosphate synthase, gene ispF (Kole_1867), UniProt C5CGG7, EC 4.6.1.12
  4-CDP-2-C-methyl-D-erythritol 2-phosphate = 2-C-methyl-D-erythritol 2,4-cyclic diphosphate + CMP [RHEA:23864]
  Cofactors: a divalent metal cation
  Evidence for the pathway: by sequence model
Step 6 of 6: 4-hydroxy-3-methylbut-2-enyl diphosphate reductase, gene ispH (Kole_0213), UniProt C5CIU9, EC 1.17.7.4
  isopentenyl diphosphate + 2 oxidized [2Fe-2S]-[ferredoxin] + H2O = (2E)-4-hydroxy-3-methylbut-2-enyl diphosphate + 2 reduced [2Fe-2S]-[ferredoxin] + 2 H(+) [RHEA:24488]
  dimethylallyl diphosphate + 2 oxidized [2Fe-2S]-[ferredoxin] + H2O = (2E)-4-hydroxy-3-methylbut-2-enyl diphosphate + 2 reduced [2Fe-2S]-[ferredoxin] + 2 H(+) [RHEA:24825]
  Cofactors: [4Fe-4S] cluster
  Function: Catalyzes the conversion of 1-hydroxy-2-methyl-2-(E)-butenyl 4-diphosphate (HMBPP) into a mixture of isopentenyl diphosphate (IPP) and dimethylallyl diphosphate (DMAPP). Acts in the terminal step of the DOXP/MEP pathway for isoprenoid precursor biosynthesis.
  Evidence for the pathway: by sequence model

Pathway: isopentenyl diphosphate biosynthesis via DXP pathway (isoprenoid biosynthesis) in Kosmotoga olearia (strain ATCC BAA-1733 / DSM 21960 / TBF 19.5.1).
